prdm15 role in pronephros morphogenesis in Xenopus
Organism: Xenopus laevis
Type: Gene Ontology causal activity model

Activities:
1. activity of prdm15.L [mutant phenotype: PMID 33593823]
   is causally upstream of or within pronephros morphogenesis [mutant phenotype: PMID 33593823]

Gene products: prdm15.L